Choline (part 12 of 28)
Mus musculus, Comparative Toxicogenomics Database, MeSH D002794

- [Methionine deficiency co-treated with Choline deficiency co-treated with Folic Acid deficiency] results in decreased methylation of IFNGR2 gene (PMID 20938992)
- [Methionine deficiency co-treated with Choline deficiency co-treated with Folic Acid deficiency] results in increased expression of IFNLR1 mRNA (PMID 20938992)
- [Methionine deficiency co-treated with Choline deficiency co-treated with Folic Acid deficiency] results in increased expression of IFRD1 mRNA (PMID 20938992)
- [Methionine deficiency co-treated with Choline deficiency co-treated with Folic Acid deficiency] results in increased expression of IFT56 mRNA (PMID 20938992)
- [Methionine deficiency co-treated with Choline deficiency co-treated with Folic Acid deficiency] results in increased expression of IFT57 mRNA (PMID 20938992)
- [Methionine deficiency co-treated with Choline deficiency co-treated with Folic Acid deficiency] results in increased methylation of IFT57 gene (PMID 20938992)
- [Methionine deficiency co-treated with Choline deficiency co-treated with Folic Acid deficiency] results in increased expression of IGDCC4 mRNA (PMID 20938992)
- [Methionine deficiency co-treated with Choline deficiency co-treated with Folic Acid deficiency] results in increased expression of IGF2 mRNA (PMID 20938992)
- [Methionine deficiency co-treated with Choline deficiency co-treated with Folic Acid deficiency] results in increased methylation of IGF2 gene (PMID 20938992)
- [Methionine deficiency co-treated with Choline deficiency co-treated with Folic Acid deficiency] results in decreased methylation of and results in increased expression of IGF2BP2 (PMID 20938992)
- [Methionine deficiency co-treated with Choline deficiency co-treated with Folic Acid deficiency] results in decreased methylation of IGF2BP2 gene (PMID 20938992)
- [Methionine deficiency co-treated with Choline deficiency co-treated with Folic Acid deficiency] results in increased expression of IGF2BP2 mRNA (PMID 20938992)
- [Methionine deficiency co-treated with Choline deficiency co-treated with Folic Acid deficiency] results in increased expression of IGFBP1 mRNA (PMID 20938992)
- [Methionine deficiency co-treated with Choline deficiency co-treated with Folic Acid deficiency] results in increased expression of IGSF1 mRNA (PMID 20938992)
- [Methionine deficiency co-treated with Choline deficiency co-treated with Folic Acid deficiency] results in increased expression of IGSF11 mRNA (PMID 20938992)
- [Methionine deficiency co-treated with Choline deficiency co-treated with Folic Acid deficiency] results in increased methylation of IGSF21 gene (PMID 20938992)
- [Methionine deficiency co-treated with Choline deficiency co-treated with Folic Acid deficiency] results in increased expression of IGSF6 mRNA (PMID 20938992)
- [Methionine deficiency co-treated with Choline deficiency co-treated with Folic Acid deficiency] results in decreased methylation of IGSF8 gene (PMID 20938992)
- [Methionine deficiency co-treated with Choline deficiency co-treated with Folic Acid deficiency] results in increased expression of IGSF9 mRNA (PMID 20938992)
- [Methionine deficiency co-treated with Choline deficiency co-treated with Folic Acid deficiency] results in increased expression of IHH mRNA (PMID 20938992)
- Choline inhibits the reaction [Cadmium Chloride results in increased secretion of IL1 protein] (PMID 38241915)
- [3,4,5,3',4'-pentachlorobiphenyl co-treated with Methionine deficiency co-treated with Choline deficiency] results in decreased expression of IL10 mRNA (PMID 28973532)
- 5-(3-methoxy-5-(4-methoxystyryl)phenoxy)-2,2-dimethylpentanoic acid analog inhibits the reaction [[Methionine deficiency co-treated with Choline deficiency] results in increased expression of IL10 protein] (PMID 30745416)
- [Dietary Fats co-treated with Choline deficiency] results in increased expression of IL10 protein (PMID 29246445)
- [Methionine deficiency co-treated with Choline deficiency] results in decreased expression of IL10 mRNA (PMID 28973532)
- [Methionine deficiency co-treated with Choline deficiency] results in increased expression of IL10 protein (PMID 30745416)
- obeticholic acid inhibits the reaction [[Methionine deficiency co-treated with Choline deficiency] results in increased expression of IL10 protein] (PMID 30745416)
- PANX1 gene mutant form inhibits the reaction [[Dietary Fats co-treated with Choline deficiency] results in increased expression of IL10 protein] (PMID 29246445)
- Resveratrol inhibits the reaction [[Methionine deficiency co-treated with Choline deficiency] results in increased expression of IL10 protein] (PMID 30745416)
- [Methionine deficiency co-treated with Choline deficiency co-treated with Folic Acid deficiency] results in decreased methylation of IL10RA gene (PMID 20938992)
- [Methionine deficiency co-treated with Choline deficiency co-treated with Folic Acid deficiency] results in increased expression of IL10RB mRNA (PMID 20938992)
- [Dietary Fats co-treated with Choline deficiency] results in increased expression of IL12B protein (PMID 29246445)
- [Methionine deficiency co-treated with Choline deficiency co-treated with Folic Acid deficiency] results in increased expression of IL12B mRNA (PMID 20938992)
- [Methionine deficiency co-treated with Choline deficiency co-treated with Folic Acid deficiency] results in increased methylation of IL12RB1 gene (PMID 20938992)
- [PANX1 gene mutant form affects the susceptibility to [Dietary Fats co-treated with Choline deficiency]] which results in decreased expression of IL13 protein (PMID 29246445)
- [Methionine deficiency co-treated with Choline deficiency co-treated with Folic Acid deficiency] results in decreased methylation of IL13RA1 gene (PMID 20938992)
- [Dietary Fats co-treated with Choline deficiency] results in increased expression of IL17A protein (PMID 29246445)
- PANX1 gene mutant form inhibits the reaction [[Dietary Fats co-treated with Choline deficiency] results in increased expression of IL17A protein] (PMID 29246445)
- [Methionine deficiency co-treated with Choline deficiency co-treated with Folic Acid deficiency] results in increased methylation of IL17RB gene (PMID 20938992)
- [Methionine deficiency co-treated with Choline deficiency co-treated with Folic Acid deficiency] results in increased expression of IL17RE mRNA (PMID 20938992)
- Atorvastatin inhibits the reaction [[Methionine deficiency co-treated with Choline deficiency] results in increased expression of IL18 protein] (PMID 37023836)
- Choline inhibits the reaction [Cadmium Chloride results in increased secretion of IL18 protein] (PMID 38241915)
- Emodin inhibits the reaction [[Methionine deficiency co-treated with Choline deficiency] results in increased expression of IL18 protein] (PMID 37023836)
- [Methionine deficiency co-treated with Choline deficiency] results in increased expression of IL18 mRNA (PMID 37023836)
- [Methionine deficiency co-treated with Choline deficiency] results in increased expression of IL18 protein (PMID 37023836)
- rhein inhibits the reaction [[Methionine deficiency co-treated with Choline deficiency] results in increased expression of IL18 protein] (PMID 37023836)
- [Dietary Fats co-treated with Choline deficiency] results in increased expression of IL1A protein (PMID 29246445)
- PANX1 gene mutant form inhibits the reaction [[Dietary Fats co-treated with Choline deficiency] results in increased expression of IL1A protein] (PMID 29246445)
- 2-acetoxy-5-(2-4-(trifluoromethyl)phenethylamino)benzoic acid inhibits the reaction [[Choline deficiency co-treated with Ethionine] results in increased expression of IL1B protein] (PMID 22575522)
- alisol A 24-acetate inhibits the reaction [[Choline deficiency co-treated with Methionine deficiency] results in increased expression of IL1B mRNA] (PMID 29883724)
- alisol A 24-acetate inhibits the reaction [[Choline deficiency co-treated with Methionine deficiency] results in increased expression of IL1B protein] (PMID 29883724)
- Atorvastatin inhibits the reaction [[Methionine deficiency co-treated with Choline deficiency] results in increased expression of IL1B mRNA] (PMID 37023836)
- Atorvastatin inhibits the reaction [[Methionine deficiency co-treated with Choline deficiency] results in increased expression of IL1B protein] (PMID 37023836)
- Bezafibrate inhibits the reaction [[Choline deficiency co-treated with Methionine deficiency] results in increased expression of IL1B mRNA] (PMID 18513333)
- caryophyllene inhibits the reaction [[Methionine deficiency co-treated with Choline deficiency] results in increased expression of IL1B mRNA] (PMID 29097836)
- Chenodeoxycholic Acid affects the reaction [alisol A 24-acetate inhibits the reaction [[Choline deficiency co-treated with Methionine deficiency] results in increased expression of IL1B mRNA]] (PMID 29883724)
- Chloroquine inhibits the reaction [Resveratrol inhibits the reaction [[Choline deficiency co-treated with Methionine deficiency] results in increased expression of IL1B protein]] (PMID 26498332)
- Chloroquine promotes the reaction [[Choline deficiency co-treated with Methionine deficiency] results in increased expression of IL1B mRNA] (PMID 26498332)
- Chloroquine promotes the reaction [[Choline deficiency co-treated with Methionine deficiency] results in increased expression of IL1B protein] (PMID 26498332)
- [Choline deficiency co-treated with Ethionine] results in increased expression of IL1B protein (PMID 22575522)
- [Choline deficiency co-treated with Methionine deficiency] results in increased expression of IL1B mRNA (PMID 18513333, 26498332, 29883724)
- [Choline deficiency co-treated with Methionine deficiency] results in increased expression of IL1B protein (PMID 26498332, 29883724)
- [Dietary Fats co-treated with Choline deficiency] results in increased expression of IL1B protein (PMID 29246445)
- Emodin inhibits the reaction [[Methionine deficiency co-treated with Choline deficiency] results in increased expression of IL1B mRNA] (PMID 37023836)
- Emodin inhibits the reaction [[Methionine deficiency co-treated with Choline deficiency] results in increased expression of IL1B protein] (PMID 37023836)
- fuzheng huayu inhibits the reaction [[Methionine deficiency co-treated with Choline deficiency] results in increased expression of IL1B mRNA] (PMID 38042390)
- [Methionine deficiency co-treated with Choline deficiency co-treated with Dietary Fats co-treated with cyanoginosin LR] results in increased expression of IL1B protein (PMID 34416350)
- [Methionine deficiency co-treated with Choline deficiency co-treated with Dietary Fats] results in increased expression of IL1B protein (PMID 31678261)
- [Methionine deficiency co-treated with Choline deficiency co-treated with RXRA gene mutant form] results in increased expression of IL1B mRNA (PMID 18952117)
- [Methionine deficiency co-treated with Choline deficiency co-treated with RXRA gene mutant form] results in increased expression of IL1B protein (PMID 18952117)
- [Methionine deficiency co-treated with Choline deficiency] results in decreased expression of IL1B protein (PMID 28100771)
- [Methionine deficiency co-treated with Choline deficiency] results in increased expression of IL1B mRNA (PMID 20697377, 28133511, 29097836)
- [Methionine deficiency co-treated with Choline deficiency] results in increased expression of IL1B protein (PMID 37023836)
- NLRP3 protein affects the reaction [[Methionine deficiency co-treated with Choline deficiency co-treated with Dietary Fats co-treated with cyanoginosin LR] results in increased expression of IL1B protein] (PMID 34416350)
- PANX1 gene mutant form inhibits the reaction [[Dietary Fats co-treated with Choline deficiency] results in increased expression of IL1B protein] (PMID 29246445)
- Resveratrol inhibits the reaction [[Choline deficiency co-treated with Methionine deficiency] results in increased expression of IL1B mRNA] (PMID 26498332)
- Resveratrol inhibits the reaction [[Choline deficiency co-treated with Methionine deficiency] results in increased expression of IL1B protein] (PMID 26498332)
- rhein inhibits the reaction [[Methionine deficiency co-treated with Choline deficiency] results in increased expression of IL1B mRNA] (PMID 37023836)
- rhein inhibits the reaction [[Methionine deficiency co-treated with Choline deficiency] results in increased expression of IL1B protein] (PMID 37023836)
- Smoke affects the reaction [[Methionine deficiency co-treated with Choline deficiency co-treated with Dietary Fats] results in increased expression of IL1B protein] (PMID 31678261)
- tianhuang inhibits the reaction [[Methionine deficiency co-treated with Choline deficiency] results in increased expression of IL1B mRNA] (PMID 38042390)
- [Methionine deficiency co-treated with Choline deficiency co-treated with Folic Acid deficiency] results in increased expression of IL1R2 mRNA (PMID 20938992)
- [Methionine deficiency co-treated with Choline deficiency co-treated with Folic Acid deficiency] results in decreased methylation of IL1RAPL2 gene (PMID 20938992)
- [Methionine deficiency co-treated with Choline deficiency co-treated with Folic Acid deficiency] results in increased methylation of IL1RL2 gene (PMID 20938992)
- [Choline deficiency co-treated with Folic Acid deficiency co-treated with Methionine deficiency] results in increased expression of IL1RN mRNA (PMID 29127188)
- [Methionine deficiency co-treated with Choline deficiency co-treated with Folic Acid deficiency] results in increased expression of IL1RN mRNA (PMID 20938992)
- [Methionine deficiency co-treated with Choline deficiency] results in increased expression of IL1RN mRNA (PMID 28133511)
- [Dietary Fats co-treated with Choline deficiency] results in increased expression of IL2 protein (PMID 29246445)
- PANX1 gene mutant form inhibits the reaction [[Dietary Fats co-treated with Choline deficiency] results in increased expression of IL2 protein] (PMID 29246445)
- [Methionine deficiency co-treated with Choline deficiency co-treated with Folic Acid deficiency] results in increased expression of IL20RB mRNA (PMID 20938992)
- [Dietary Fats co-treated with Choline deficiency] results in increased expression of IL4 protein (PMID 29246445)
- PANX1 gene mutant form inhibits the reaction [[Dietary Fats co-treated with Choline deficiency] results in increased expression of IL4 protein] (PMID 29246445)
- [Methionine deficiency co-treated with Choline deficiency co-treated with Folic Acid deficiency] results in decreased methylation of IL4I1 gene (PMID 20938992)
- [Methionine deficiency co-treated with Choline deficiency co-treated with Folic Acid deficiency] results in increased methylation of IL4RA gene (PMID 20938992)
- [3,4,5,3',4'-pentachlorobiphenyl co-treated with Methionine deficiency co-treated with Choline deficiency] results in increased expression of IL6 mRNA (PMID 28973532)
- 5-(3-methoxy-5-(4-methoxystyryl)phenoxy)-2,2-dimethylpentanoic acid analog inhibits the reaction [[Methionine deficiency co-treated with Choline deficiency] results in increased expression of IL6 protein] (PMID 30745416)
- alisol A 24-acetate inhibits the reaction [[Choline deficiency co-treated with Methionine deficiency] results in increased expression of IL6 mRNA] (PMID 29883724)
- Atorvastatin inhibits the reaction [[Methionine deficiency co-treated with Choline deficiency] results in increased expression of IL6 protein] (PMID 37023836)
- Bezafibrate inhibits the reaction [[Choline deficiency co-treated with Methionine deficiency] results in increased expression of IL6 mRNA] (PMID 18513333)
- caryophyllene inhibits the reaction [[Methionine deficiency co-treated with Choline deficiency] results in increased expression of IL6 mRNA] (PMID 29097836)
- Chloroquine inhibits the reaction [Resveratrol inhibits the reaction [[Choline deficiency co-treated with Methionine deficiency] results in increased expression of IL6 protein]] (PMID 26498332)
- Chloroquine promotes the reaction [[Choline deficiency co-treated with Methionine deficiency] results in increased expression of IL6 mRNA] (PMID 26498332)
- Chloroquine promotes the reaction [[Choline deficiency co-treated with Methionine deficiency] results in increased expression of IL6 protein] (PMID 26498332)
- [Choline deficiency co-treated with Methionine deficiency] results in increased expression of IL6 mRNA (PMID 18513333, 26498332, 29883724)
- [Choline deficiency co-treated with Methionine deficiency] results in increased expression of IL6 protein (PMID 26498332)
- Choline inhibits the reaction [Cadmium Chloride results in increased secretion of IL6 protein] (PMID 38241915)
- Emodin inhibits the reaction [[Methionine deficiency co-treated with Choline deficiency] results in increased expression of IL6 protein] (PMID 37023836)
- Fenofibrate inhibits the reaction [[Methionine deficiency co-treated with Choline deficiency] results in increased expression of IL6 mRNA] (PMID 19593819)
- [Methionine deficiency co-treated with Choline deficiency co-treated with Dietary Fats] results in increased expression of IL6 protein (PMID 31678261)
- [Methionine deficiency co-treated with Choline deficiency] results in decreased expression of IL6 protein (PMID 28100771)
- [Methionine deficiency co-treated with Choline deficiency] results in increased expression of IL6 mRNA (PMID 19593819, 22915297, 29097836)
- [Methionine deficiency co-treated with Choline deficiency] results in increased expression of IL6 protein (PMID 30745416, 37023836)
- NR0B2 protein promotes the reaction [Fenofibrate inhibits the reaction [[Methionine deficiency co-treated with Choline deficiency] results in increased expression of IL6 mRNA]] (PMID 19593819)
- obeticholic acid inhibits the reaction [[Methionine deficiency co-treated with Choline deficiency] results in increased expression of IL6 protein] (PMID 30745416)
- [PANX1 gene mutant form affects the susceptibility to [Dietary Fats co-treated with Choline deficiency]] which results in decreased expression of IL6 protein (PMID 29246445)
- Pioglitazone inhibits the reaction [[Choline deficiency co-treated with Methionine deficiency] results in increased expression of IL6 mRNA] (PMID 18513333)
- Quercetin inhibits the reaction [[Methionine deficiency co-treated with Choline deficiency] results in increased expression of IL6 mRNA] (PMID 22915297)
- Resveratrol inhibits the reaction [[Choline deficiency co-treated with Methionine deficiency] results in increased expression of IL6 mRNA] (PMID 26498332)
- Resveratrol inhibits the reaction [[Choline deficiency co-treated with Methionine deficiency] results in increased expression of IL6 protein] (PMID 26498332)
- Resveratrol inhibits the reaction [[Methionine deficiency co-treated with Choline deficiency] results in increased expression of IL6 protein] (PMID 30745416)
- rhein inhibits the reaction [[Methionine deficiency co-treated with Choline deficiency] results in increased expression of IL6 protein] (PMID 37023836)
- Smoke affects the reaction [[Methionine deficiency co-treated with Choline deficiency co-treated with Dietary Fats] results in increased expression of IL6 protein] (PMID 31678261)
- [Methionine deficiency co-treated with Choline deficiency co-treated with Folic Acid deficiency] results in decreased expression of IL6RA mRNA (PMID 20938992)
- [Dietary Fats co-treated with Choline deficiency] results in increased expression of IL7 protein (PMID 29246445)
- PANX1 gene mutant form inhibits the reaction [[Dietary Fats co-treated with Choline deficiency] results in increased expression of IL7 protein] (PMID 29246445)
- [Methionine deficiency co-treated with Choline deficiency co-treated with Folic Acid deficiency] results in increased expression of IL7R mRNA (PMID 20938992)
- [Dietary Fats co-treated with Choline deficiency] results in increased expression of IL9 protein (PMID 29246445)
- PANX1 gene mutant form inhibits the reaction [[Dietary Fats co-treated with Choline deficiency] results in increased expression of IL9 protein] (PMID 29246445)
- [Methionine deficiency co-treated with Choline deficiency co-treated with Folic Acid deficiency] results in increased expression of ILDR1 mRNA (PMID 20938992)
- [Methionine deficiency co-treated with Choline deficiency co-treated with Folic Acid deficiency] results in decreased methylation of ILF3 gene (PMID 20938992)
- [Methionine deficiency co-treated with Choline deficiency co-treated with Folic Acid deficiency] results in decreased expression of IMPA1 mRNA (PMID 20938992)
- [Methionine deficiency co-treated with Choline deficiency co-treated with Folic Acid deficiency] results in decreased methylation of IMPDH1 gene (PMID 20938992)
- [Methionine deficiency co-treated with Choline deficiency co-treated with Folic Acid deficiency] results in increased expression of INCENP mRNA (PMID 20938992)
- [Methionine deficiency co-treated with Choline deficiency co-treated with Folic Acid deficiency] results in increased methylation of ING1 gene (PMID 20938992)
- [Methionine deficiency co-treated with Choline deficiency co-treated with Folic Acid deficiency] results in decreased methylation of ING2 gene (PMID 20938992)
- [Choline deficiency co-treated with Folic Acid deficiency co-treated with Methionine deficiency] results in increased expression of INHBB mRNA (PMID 29127188)
- [Methionine deficiency co-treated with Choline deficiency co-treated with Folic Acid deficiency] results in increased expression of INHBB mRNA (PMID 20938992)
- [Dietary Fats co-treated with Choline deficiency] results in increased expression of INHBE mRNA (PMID 29246445)
- PANX1 gene mutant form inhibits the reaction [[Dietary Fats co-treated with Choline deficiency] results in increased expression of INHBE mRNA] (PMID 29246445)
- [Methionine deficiency co-treated with Choline deficiency co-treated with Folic Acid deficiency] results in decreased methylation of INO80 gene (PMID 20938992)
- [Methionine deficiency co-treated with Choline deficiency co-treated with Folic Acid deficiency] results in decreased methylation of INPP5A gene (PMID 20938992)
- [Methionine deficiency co-treated with Choline deficiency co-treated with Folic Acid deficiency] results in increased expression of INPP5D mRNA (PMID 20938992)
- [Methionine deficiency co-treated with Choline deficiency co-treated with Folic Acid deficiency] results in decreased methylation of INPPL1 gene (PMID 20938992)
- [Methionine deficiency co-treated with Choline deficiency co-treated with aroclor 1260] results in decreased expression of and results in decreased secretion of INS1 protein (PMID 28163111)
- [Methionine deficiency co-treated with Choline deficiency] results in decreased expression of and results in decreased secretion of INS1 protein (PMID 28163111)
- [Methionine deficiency co-treated with Choline deficiency co-treated with Folic Acid deficiency] results in increased expression of INSL6 mRNA (PMID 20938992)
- [Methionine deficiency co-treated with Choline deficiency co-treated with Folic Acid deficiency] results in decreased methylation of INSM1 gene (PMID 20938992)
- [Methionine deficiency co-treated with Choline deficiency co-treated with Folic Acid deficiency] results in decreased methylation of INSM2 gene (PMID 20938992)
- [Methionine deficiency co-treated with Choline deficiency co-treated with Folic Acid deficiency] results in increased methylation of INSRR gene (PMID 20938992)
- [Methionine deficiency co-treated with Choline deficiency co-treated with Folic Acid deficiency] results in decreased methylation of INTS1 gene (PMID 20938992)
- [Methionine deficiency co-treated with Choline deficiency co-treated with Folic Acid deficiency] results in decreased expression of INTS6 mRNA (PMID 20938992)
- [Methionine deficiency co-treated with Choline deficiency co-treated with Folic Acid deficiency] results in decreased methylation of INTS6 gene (PMID 20938992)
- [Methionine deficiency co-treated with Choline deficiency co-treated with Folic Acid deficiency] results in increased expression of INTU mRNA (PMID 20938992)
- [Methionine deficiency co-treated with Choline deficiency co-treated with Folic Acid deficiency] results in decreased methylation of IP6K1 gene (PMID 20938992)
- [Methionine deficiency co-treated with Choline deficiency co-treated with Folic Acid deficiency] results in decreased expression of IPMK mRNA (PMID 20938992)
- [Methionine deficiency co-treated with Choline deficiency co-treated with Folic Acid deficiency] results in decreased methylation of IPO9 gene (PMID 20938992)
- [Methionine deficiency co-treated with Choline deficiency co-treated with Folic Acid deficiency] results in decreased expression of IPP mRNA (PMID 20938992)
- [Methionine deficiency co-treated with Choline deficiency co-treated with Folic Acid deficiency] results in increased expression of IQCG mRNA (PMID 20938992)
- [Methionine deficiency co-treated with Choline deficiency co-treated with Folic Acid deficiency] results in increased methylation of IQCG gene (PMID 20938992)
- [Methionine deficiency co-treated with Choline deficiency co-treated with Folic Acid deficiency] results in increased expression of IQGAP1 mRNA (PMID 20938992)
- [Methionine deficiency co-treated with Choline deficiency co-treated with Folic Acid deficiency] results in increased expression of IQGAP3 mRNA (PMID 20938992)
- [Methionine deficiency co-treated with Choline deficiency co-treated with Folic Acid deficiency] results in increased expression of IRAK3 mRNA (PMID 20938992)
- [Methionine deficiency co-treated with Choline deficiency co-treated with Folic Acid deficiency] results in increased methylation of IRF2BP1 gene (PMID 20938992)
- [Methionine deficiency co-treated with Choline deficiency co-treated with Folic Acid deficiency] results in increased expression of IRF8 mRNA (PMID 20938992)
- [Methionine deficiency co-treated with Choline deficiency co-treated with Folic Acid deficiency] results in increased methylation of IRGC gene (PMID 20938992)
- [Methionine deficiency co-treated with Choline deficiency co-treated with Folic Acid deficiency] results in increased methylation of IRS1 gene (PMID 20938992)
- [Methionine co-treated with Choline co-treated with Folic Acid co-treated with Betaine co-treated with Vitamin B 12 co-treated with Zinc] results in decreased expression of IRS2 mRNA (PMID 33549593)
- [Methionine deficiency co-treated with Choline deficiency co-treated with Folic Acid deficiency] results in decreased methylation of IRX2 gene (PMID 20938992)
- [Methionine deficiency co-treated with Choline deficiency co-treated with Folic Acid deficiency] results in increased methylation of IRX5 gene (PMID 20938992)
- [Methionine deficiency co-treated with Choline deficiency co-treated with Folic Acid deficiency] results in decreased methylation of IRX6 gene (PMID 20938992)
- [Methionine deficiency co-treated with Choline deficiency co-treated with Folic Acid deficiency] results in decreased methylation of ISCA1 gene (PMID 20938992)
- [Methionine deficiency co-treated with Choline deficiency co-treated with Folic Acid deficiency] results in increased methylation of ISL2 gene (PMID 20938992)
- [Methionine deficiency co-treated with Choline deficiency co-treated with Folic Acid deficiency] results in increased expression of ISLR mRNA (PMID 20938992)
- [Methionine deficiency co-treated with Choline deficiency co-treated with Folic Acid deficiency] results in decreased methylation of ISLR2 gene (PMID 20938992)
- [Methionine deficiency co-treated with Choline deficiency co-treated with Folic Acid deficiency] results in decreased expression of ISOC1 mRNA (PMID 20938992)
- [Methionine deficiency co-treated with Choline deficiency co-treated with Folic Acid deficiency] results in decreased methylation of ISOC1 gene (PMID 20938992)
- [Methionine deficiency co-treated with Choline deficiency co-treated with Folic Acid deficiency] results in decreased methylation of ISY1 gene (PMID 20938992)
- [Methionine deficiency co-treated with Choline deficiency co-treated with Folic Acid deficiency] results in increased expression of ISYNA1 mRNA (PMID 20938992)
- [Methionine deficiency co-treated with Choline deficiency co-treated with Folic Acid deficiency] results in increased methylation of ISYNA1 gene (PMID 20938992)
- [Methionine deficiency co-treated with Choline deficiency co-treated with Folic Acid deficiency] results in increased expression of ITGA4 mRNA (PMID 20938992)
- [Methionine deficiency co-treated with Choline deficiency co-treated with Folic Acid deficiency] results in increased expression of ITGA6 mRNA (PMID 20938992)
- [Methionine co-treated with Choline co-treated with Folic Acid co-treated with Betaine co-treated with Vitamin B 12 co-treated with Zinc] results in decreased expression of ITGA8 mRNA (PMID 33549593)
- [Methionine deficiency co-treated with Choline deficiency co-treated with Folic Acid deficiency] results in increased expression of ITGA8 mRNA (PMID 20938992)
